Reaction: 2 AH2 (MNXM1105763) + all-trans-lycopene (MNXM1364638) = 2 A (MNXM35) + all-trans-zeta-carotene (MNXM726184)
Not balanced or not checked.
Compounds:
- AH2 (MNXM1105763; chebi:17499), H4*, charge 0, SMILES [H][*]([H])([H])[H]
- all-trans-lycopene (MNXM1364638; chebi:15948), C40H56, charge 0, SMILES CC(C)=CCC/C(C)=C/C=C/C(C)=C/C=C/C(C)=C/C=C/C=C(C)/C=C/C=C(C)/C=C/C=C(\C)CCC=C(C)C
- A (MNXM35; chebi:13193), H4*, charge 0, SMILES [H][*]([H])([H])[H]
- all-trans-zeta-carotene (MNXM726184; chebi:28068), C40H60, charge 0, SMILES CC(C)=CCC/C(C)=C/CC/C(C)=C/C=C/C(C)=C/C=C/C=C(C)/C=C/C=C(\C)CC/C=C(\C)CCC=C(C)C

The same reaction in each source database:
- Rhea: all-trans-zeta-carotene + 2 A = all-trans-lycopene + 2 AH2

Names: all-trans-zeta-carotene desaturase
EC numbers: 1.3.99.26 (all-trans-zeta-carotene desaturase)
Source identifiers: Rhea 30619
MetaNetX MNXR190315
